Pathway figure: Protective Effects of Fucoxanthin on Hydrogen Peroxide-Induced Calcification of Heart Valve Interstitial Cells
Paper: Protective Effects of Fucoxanthin on Hydrogen Peroxide-Induced Calcification of Heart Valve Interstitial Cells. Yi-Fen Chiang, et al. Mar Drugs. 2021 Jun;19(6):307. PMC8227531, F6

Caption: Schematic representation of the potential effects of Fx on protection against high oxidative stress-related cell apoptosis and the ROS-related calcification signaling pathway. Furthermore, in vivo experiment shows Fx’s ability to protect against valve-related disease in dogs.
